L-tryptophan biosynthesis in Chlamydia trachomatis serovar D (strain ATCC VR-885 / DSM 19411 / UW-3/Cx)

Class: Amino-acid biosynthesis

Sub-pathway: L-tryptophan from chorismate
Step 3 of 5: N-(5'-phosphoribosyl)anthranilate isomerase, gene trpF (CT_327), UniProt O84331, EC 5.3.1.24
  N-(5-phospho-beta-D-ribosyl)anthranilate = 1-(2-carboxyphenylamino)-1-deoxy-D-ribulose 5-phosphate [RHEA:21540]
Step 5 of 5: Tryptophan synthase alpha chain, gene trpA (CT_171), UniProt O84173, EC 4.2.1.20
  (1S,2R)-1-C-(indol-3-yl)glycerol 3-phosphate + L-serine = D-glyceraldehyde 3-phosphate + L-tryptophan + H2O [RHEA:10532]
  Function: The alpha subunit is responsible for the aldol cleavage of indoleglycerol phosphate to indole and glyceraldehyde 3-phosphate.
Step 5 of 5: Tryptophan synthase beta chain, gene trpB (CT_170), UniProt O84172, EC 4.2.1.20
  (1S,2R)-1-C-(indol-3-yl)glycerol 3-phosphate + L-serine = D-glyceraldehyde 3-phosphate + L-tryptophan + H2O [RHEA:10532]
  Cofactors: pyridoxal 5'-phosphate
  Function: The beta subunit is responsible for the synthesis of L-tryptophan from indole and L-serine.
